# cellulose degradation locus of Ruminiclostridium papyrosolvens (PUL0087)

Experimentally studied polysaccharide utilization locus (dbCAN-PUL).
Substrate: cellulose
Direction: degradation
Organism: Ruminiclostridium papyrosolvens
Genome: ACXX02000007.1, 23245-29169
Loci: cpap_1693-1694
Evidence: label-free quantitative proteomics, functional enrichment analysis, enzyme activity assay
PMID: 31338125
CAZyme families: GH9|CBM3|CBM3
Paper: Secretomic analyses of Ruminiclostridium papyrosolvens reveal its enzymatic basis for lignocellulose degradation. 31338125, Biotechnol Biofuels. 2019 Jul 15;12:183. doi: 10.1186/s13068-019-1522-8. eCollection 2019.

BACKGROUND: Efficient biotechnological conversion of lignocellulosic biomass to valuable products, such as transportation biofuels, is ecologically attractive, yet requires substantially improved mechanistic understanding and optimization to become economically feasible. Cellulolytic clostridia, such as Ruminiclostridium papyrosolvens (previously Clostridium papyrosolvens), produce a wide variety of carbohydrate-active enzymes (CAZymes) including extracellular multienzyme complexes-cellulosomes with different specificities for enhanced cellulosic biomass degradation. Identification of the secretory components, especially CAZymes, during bacterial growth on lignocellulose and their influence on bacterial catalytic capabilities provide insight into construction of potent cellulase systems of cell factories tuned or optimized for the targeted substrate by matching the type and abundance of enzymes and corresponding transporters. RESULTS: In this study, we firstly predicted a total of 174 putative CAZymes from the genome of R. papyrosolvens, including 74 cellulosomal components. To explore profile of secreted proteins involved in lignocellulose degradation, we compared the secretomes of R. papyrosolvens grown on different substrates using label-free quantitative proteomics. CAZymes, extracellular solute-binding proteins (SBPs) of transport systems and proteins involved in spore formation were enriched in the secretome of corn stover for lignocellulose degradation. Furthermore, compared with free CAZymes, complex CAZymes (cellulosomal components) had larger fluctuations in variety and abundance of enzymes among four carbon sources. In particular, cellulosomal proteins encoded by the cip-cel operon and the xyl-doc gene cluster had the highest abundance with corn stover as substrate. Analysis of differential expression of CAZymes revealed a substrate-dependent secretion pattern of CAZymes, which was consistent with their catalytic activity from each secretome determined on different cellulosic substrates. The results suggest that the expression of CAZymes is regulated by the type of substrate in the growth medium. CONCLUSIONS: In the present study, our results demonstrated the complexity of the lignocellulose degradation systems of R. papyrosolvens and showed the potency of its biomass degradation activity. Differential proteomic analyses and activity assays of CAZymes secreted by R. papyrosolvens suggested a distinct environment-sensing strategy for cellulose utilization in which R. papyrosolvens modulated the composition of the CAZymes, especially cellulosome, according to the degradation state of its natural substrate.

Genes in order:

Cpap_1693, 1-2853 (+): CAZyme, GH9 + CBM3 + CBM3
Cpap_1694, 3037-5925 (+): CAZyme, GH9 + CBM3 + CBM3